# ZNF76 (zinc finger protein 76)

Organism: Homo sapiens
Source: OmniPath curated transcription factor targets

Targets, with the resources that list them (4):
- CDKN1A (cyclin dependent kinase inhibitor 1A): CollecTRI, DoRothEA, ExTRI, TRRUST; PMID 15280358
- PCYT1A (phosphate cytidylyltransferase 1A, choline): CollecTRI, DoRothEA, TRRUST; PMID 14702349
- TALDO1 (transaldolase 1): CollecTRI, DoRothEA, ExTRI, TRRUST; PMID 14702349
- TCP1 (t-complex 1): CollecTRI, ExTRI, GEREDB, GOA, SIGNOR; PMID 10893243
